Pathway figure: Transforming growth factor (TGF)B signaling cascade
Paper: Insights into the Transforming Growth Factor-β Signaling Pathway in Cutaneous Melanoma. Carole Yolande Perrot, et al. Ann Dermatol. 2013 May;25(2):135-144. PMC3662904, Fig. 1
Automatic matches of the figure's words to Homo sapiens gene names (unchecked): SMAD7, SMAD2, SMAD3, SMURF1, SMAD4, SKI

Caption: The transforming growth factor (TGF)-β signaling cascade. TGF-β binds to the type II receptor that recruits, phosphorylates and activates type I receptor (TβRI). TβRI in turn phosphorylates SMAD2/3 which then associate with the co-SMAD SMAD4 to form a heterocomplex that accumulates in the nucleus to regulate target gene transcription. Inhibitory SMAD7 binds activated TβRI to prevent SMAD2/3 phosphorylation, or recruits E3 ubiquitin ligases (SMURF1/2, WW1) or phosphatase GADD34/PP1 to the receptor complexes, inducing proteasomal degradation or dephosphorylation of the latter, respectively. C-SKI and SNON act as transcriptional co-repressors to repress TGF-β-induced, SMAD-driven, transcription. TβRII: TGF-βreceptor type II.
